PSAP, prosaposin (Homo sapiens)

Lipid-related gene in the LIPID MAPS Proteome Database (LMP002838). Gene ID 5660. UniProt P07602.

Synonyms: GLBA; SAP1
Map Location: 10q21-q22
Summary: This gene encodes a highly conserved glycoprotein which is a precursor for 4 cleavage products: saposins A, B, C, and D. Each domain of the precursor protein is approximately 80 amino acid residues long with nearly identical placement of cysteine residues and glycosylation sites. Saposins A-D localize primarily to the lysosomal compartment where they facilitate the catabolism of glycosphingolipids with short oligosaccharide groups. The precursor protein exists both as a secretory protein and as an integral membrane protein and has neurotrophic activities. Mutations in this gene have been associated with Gaucher disease, Tay-Sachs disease, and metachromatic leukodystrophy. Alternative splicing results in multiple transcript variants encoding different isoforms. [provided by RefSeq, Jul 2008]
Disease: Combined saposin deficiency (CSAPD) [MIM
Disease: Gaucher disease, atypical, due to saposin C deficiency (AGD) [MIM
Disease: Krabbe disease, atypical, due to saposin A deficiency (AKRD) [MIM
Disease: Leukodystrophy metachromatic due to saposin-B deficiency (MLD-SAPB) [MIM
Disease: Note=Defects in PSAP saposin-D region are found in a variant of Tay-Sachs disease (GM2-gangliosidosis).
Function: Prosaposin: Behaves as a myelinotrophic and neurotrophic factor, these effects are mediated by its G-protein-coupled receptors, GPR37 and GPR37L1, undergoing ligand-mediated internalization followed by ERK phosphorylation signaling.
Function: Saposin-A and saposin-C stimulate the hydrolysis of glucosylceramide by beta-glucosylceramidase (EC 3.2.1.45) and galactosylceramide by beta-galactosylceramidase (EC 3.2.1.46). Saposin-C apparently acts by combining with the enzyme and acidic lipid to form an activated complex, rather than by solubilizing the substrate.
Function: Saposin-B stimulates the hydrolysis of galacto- cerebroside sulfate by arylsulfatase A (EC 3.1.6.8), GM1 gangliosides by beta-galactosidase (EC 3.2.1.23) and globotriaosylceramide by alpha-galactosidase A (EC 3.2.1.22). Saposin-B forms a solubilizing complex with the substrates of the sphingolipid hydrolases.
Function: Saposin-D is a specific sphingomyelin phosphodiesterase activator (EC 3.1.4.12).
Function: Saposins are specific low-molecular mass non-enzymic proteins, they participate in the lysosomal degradation of sphingolipids, which takes place by the sequential action of specific hydrolases.
Ptm: N-linked glycans show a high degree of microheterogeneity.
Ptm: The lysosomal precursor is proteolytically processed to 4 small peptides, which are similar to each other and are sphingolipid hydrolase activator proteins.
Ptm: The one residue extended Saposin-B-Val is only found in 5% of the chains.
Similarity: Contains 2 saposin A-type domains.
Similarity: Contains 4 saposin B-type domains.
Subcellular Location: Lysosome {ECO
Subcellular Location: Prosaposin: Secreted. Note=Secreted as a fully glycosylated 70 kDa protein composed of complex glycans.
Subunit: Saposin-B is a homodimer. Prosaposin exists as a roughly half-half mixture of monomers and disulfide-linked dimers. Monomeric prosaposin interacts (via C-terminus) with sortilin/SORT1, the interaction is required for targeting to lysosomes. {ECO
KEGG pathways: Lysosome
Reactome pathways: Glycosphingolipid metabolism; GPCR ligand binding; Platelet degranulation
GO function: enzyme activator activity (TAS); lipid binding (TAS)
GO process: blood coagulation (TAS); cellular response to organic substance (IEA); epithelial cell differentiation involved in prostate gland development (IEA); glycosphingolipid metabolic process (TAS); lipid transport (TAS); platelet activation (TAS); platelet degranulation (TAS); positive regulation of catalytic activity (TAS); prostate gland growth (IEA); regulation of lipid metabolic process (IEA); regulation of MAPK cascade (IEA); small molecule metabolic process (TAS); sphingolipid metabolic process (TAS)
GO component: extracellular region (TAS); extracellular space (IDA); extracellular vesicular exosome (IDA); integral component of membrane (TAS); lysosomal lumen (TAS); lysosomal membrane (TAS); mitochondrion (IEA)
Domains: Saposin; Saposin B; Saposin type A; Saposin, chordata; Saposin-like; Saposin-like type B, 1; Saposin-like type B, 2